Lipoprotein biosynthesis (signal peptide cleavage) in Nostoc sp. (strain PCC 7120 / SAG 25.82 / UTEX 2576)

Class: Protein modification

Member: Lipoprotein signal peptidase, gene lspA (alr4577), UniProt Q8YNI8, EC 3.4.23.36
  Release of signal peptides from bacterial membrane prolipoproteins. Hydrolyzes -Xaa-Yaa-Zaa-|-(S,diacylglyceryl)Cys-, in which Xaa is hydrophobic (preferably Leu), and Yaa (Ala or Ser) and Zaa (Gly or Ala) have small, neutral side chains.
  Location: Cell inner membrane; Multi-pass membrane protein
  Evidence for the pathway: by sequence model
